Pathway figure: Early disease and/or cellular function changes in the spinal cord of Ppt1−/− mice
Paper: Comparative proteomic profiling reveals mechanisms for early spinal cord vulnerability in CLN1 disease. Hemanth R. Nelvagal, et al. Sci Rep. 2020;10:15157. PMC7495486, F4

Caption: Early disease and/or cellular function changes in the spinal cord of Ppt1−/− mice. Analysis of the differentially expressed proteins by 1.2 fold (20%) in the spinal cord of Ppt1−/− mice at 3 months of age, linked using Ingenuity Pathway Analysis (IPA). Various processes affected included—lysosomal protein defects (p = 8.98E−12, z = − 2.193), accumulation of lipid (p = 1.38E4, z = − 3.229), immune response of cells and quantity of CD8 positive cells (p = 4.3E5, z = 3.252), glial morphology (p = 1.21E−09, z = − 0.68), neurodegenerative changes (p = 8.03E5, z = 0.813), movement disorders (p = 5.93E6, z = − 1.664), abnormal myelination (p = 8.71E−10, z = 0.898) and sensory system development (p = 7.39E4, z = 0.83). (Further details available including larger versions of images available in Supplementary Information, Supplementary Table and Supplementary Excel File).
